# hypothetical protein (PA3783)

Organism: Pseudomonas aeruginosa PAO1
Location: Unknown
General function: metabolic process
Specific function: catalytic activity

## Gene Ontology
Function: catalytic activity
Process: metabolic process